Reaction: diphosphate + [Methylmalonyl-CoA:pyruvate carboxytransferase] + AMP = Apo-[methylmalonyl-CoA:pyruvate carboxytransferase] + biotin + ATP
Mass and charge balanced.
Compounds:
- diphosphate (MNXM11; chebi:33019), HO7P2, charge -3, SMILES [H]OP(=O)([O-])OP(=O)([O-])[O-]
- [Methylmalonyl-CoA:pyruvate carboxytransferase] (MNXM18527; keggC:C04682), C17H27N5O4S*2, charge 0, SMILES [*]NC(=O)[C@H](CCCCNC(=O)CCCC[C@@H]1SCC2NC(=O)NC21)NC([*])=O
- AMP (MNXM728294; chebi:456215), C10H12N5O7P, charge -2, SMILES NC1=NC=NC2=C1N=CN2[C@@H]1O[C@H](COP(=O)([O-])[O-])[C@@H](O)[C@H]1O
- Apo-[methylmalonyl-CoA:pyruvate carboxytransferase] (MNXM16122; keggC:C04736), C7H13N3O2*2, charge 0, SMILES [*]NC(=O)[C@H](CCCCN)NC([*])=O
- biotin (MNXM304; chebi:57586), C10H15N2O3S, charge -1, SMILES O=C([O-])CCCC[C@@H]1SC[C@@H]2NC(=O)N[C@@H]21
- ATP (MNXM3; chebi:30616), C10H12N5O13P3, charge -4, SMILES NC1=NC=NC2=C1N=CN2[C@@H]1O[C@H](COP(=O)([O-])OP(=O)([O-])OP(=O)([O-])[O-])[C@@H](O)[C@H]1O

The same reaction in each source database:
- KEGG: ATP + Biotin + Apo-[methylmalonyl-CoA:pyruvate carboxytransferase] <=> AMP + Diphosphate + [Methylmalonyl-CoA:pyruvate carboxytransferase]

Names: biotin:apo[methylmalonyl-CoA:pyruvate carboxyltransferase] ligase (AMP-forming); biotin--[methylmalonyl-CoA-carboxytransferase] ligase
EC numbers: 6.3.4.9 (biotin--[methylmalonyl-CoA-carboxytransferase] ligase)
Source identifiers: KEGG R04563
MetaNetX MNXR108968
